Trifluridine
Rattus norvegicus, Comparative Toxicogenomics Database, MeSH D014271

Effects on cell and tissue processes:
- Trifluridine inhibits the reaction [Triiodothyronine results in increased positive regulation of thyroid hormone mediated signaling pathway], in Pituitary Gland, Cell Line (PMID 30818834)
